Causal activity model. Organism: Homo sapiens.

1. molecular adaptor activity, enabled by NLRP4 [PMID 27692986]
   input: TBK1 [PMID 27692986]; USP38 [PMID 27692986]
   occurs in: cytoplasm [PMID 27692986]
   part of: negative regulation of innate immune response [PMID 27692986]
   provides input for step 2 (USP38 cysteine-type deubiquitinase activity) [PMID 27692986]
2. cysteine-type deubiquitinase activity, enabled by USP38 [PMID 27692986]
   input: TBK1 [PMID 27692986]
   occurs in: cytoplasm [PMID 27692986]
   part of: protein K33-linked deubiquitination (part of negative regulation of innate immune response) [PMID 27692986]
   provides input for step 3 (NLRP4 molecular adaptor activity) [PMID 27692986]
3. molecular adaptor activity, enabled by NLRP4 [PMID 27692986]
   input: TBK1 [PMID 27692986]; DTX4 [PMID 27692986]
   occurs in: cytoplasm [PMID 27692986]
   part of: negative regulation of innate immune response [PMID 27692986]
   provides input for step 4 (DTX4 ubiquitin protein ligase activity) [PMID 27692986]
4. ubiquitin protein ligase activity, enabled by DTX4 [PMID 35793002]
   input: TBK1 [PMID 35793002]
   occurs in: cytoplasm [PMID 27692986]
   part of: protein K48-linked ubiquitination (part of proteasome-mediated ubiquitin-dependent protein catabolic process (part of negative regulation of innate immune response)) [PMID 27692986]
   directly negatively regulates (-) step 5 (TBK1 protein serine/threonine kinase activity) [PMID 35793002]
5. protein serine/threonine kinase activity, enabled by TBK1 [PMID 14703513]
   occurs in: cytoplasm [PMID 14703513]
   part of: antiviral innate immune response [PMID 14703513]

Gene products: DTX4, NLRP4, TBK1, USP38

Model: USP38 Lys-33 to Lys-48 transition on TBK1 leading to its degratdation (Human)